a (3R)-3-isocyanyl-fatty acid (cpd44786) in ModelSEED biochemistry

formula C4H3NO2R, charge -1; SMILES *[C@H](CC(=O)[O-])[N+]#[C-]

Synonyms: a (3R)-3-isocyano fatty acid

MetaCyc CPD-24909

Formed in:
- 2 O2 + 2 2-Oxoglutarate + a (3R)-3-[(carboxylmethyl)amino]fatty acid <=> 2 H2O + 3 CO2 + 2 Succinate + a (3R)-3-isocyanyl-fatty acid (rxn58531)
- O2 + 2-Oxoglutarate + a (3R)-3-{[carboxy(hydroxy)methyl]amino}fatty acid <=> 2 H2O + 2 CO2 + Succinate + a (3R)-3-isocyanyl-fatty acid (rxn59217)
Consumed in:
- ATP + ACP + a (3R)-3-isocyanyl-fatty acid <=> PPi + AMP (rxn58334)
- ATP + 3 H+ + a (3R)-3-isocyanyl-fatty acid <=> PPi + a (3R)-3-isocyanyl-fatty acyl-adenylate (rxn60621)